Caption: Hedgehog signaling pathway. In healthy livers, the Hedgehog (Hh) pathway is inactivated in response to the low-expression of the Hh ligands (a), and to the inhibition of the Hh ligands and the receptor Patched (Ptc) interaction by the over-expressed Hh-interacting protein (Hhip) (b). Thus, the Glioblastoma (Gli) proteins are phosphorylated, ubiquitinated, and degraded (c). Under chronic liver disease environment, hepatic cells are able to secrete Hh ligands (d) that through the interaction with Ptc liberate the protein Smoothened (Smo) (e). Smo inhibits Gli degradation allowing its translocation into the nucleus where regulates target genes involved in the transdifferentiation of HSC and in the liver sinusoidal endothelial cell capillarization (f).
Paper: How to Face Chronic Liver Disease: The Sinusoidal Perspective. Anabel Fernández-Iglesias, et al. Front Med (Lausanne). 2017;4:7. PMC5300981, Figure 4
Pathway figure: Hedgehog signaling pathway
